Transcription factor: UTF1 (undifferentiated embryonic cell transcription factor 1)
Species: Homo sapiens
Database: OmniPath curated transcription factor targets

Targets, with the resources that list them (1):
- CDKN1B (cyclin dependent kinase inhibitor 1B): CollecTRI, ExTRI, NTNU.Curated, TRRUST; PMID 23536577
